Organisms with evidence: Azospirillum brasilense, Azotobacter beijerinckii, Azotobacter vinelandii, Caulobacter crescentus CB15, Cupriavidus necator, Desmonostoc muscorum, Rhodobacter sphaeroides, Streptomyces aureofaciens, Zoogloea ramigera
Source: MetaCyc

Reactions in order:
1. 2 acetyl-CoA <=> acetoacetyl-CoA + coenzyme A (EC 2.3.1.16, 2.3.1.9)
   enzyme: acetyl-CoA C-acetyltransferase [Pseudomonas simiae], encoded by PS417_10515 (A0A1N7U0F8)
   enzyme: acetyl-CoA acetyltransferase [Homo sapiens], encoded by ACAT1 (P24752); activated by Na+ (allosteric), K+ (allosteric)
   enzyme: acetyl-CoA C-acetyltransferase [Enterococcus faecalis], encoded by mvaE (Q9FD70); inhibited by coenzyme A (competitive)
   enzyme: acetyl-CoA acetyltransferase [Clostridium kluyveri], encoded by thlA1 (A5N3I5); cofactors: L-selenomethionine
   enzyme: acetyl-CoA C-acetyltransferase, gene not recorded (protein acetyl-CoA C-acetyltransferase monomer)
   enzyme: acetyl-CoA acetyltransferase [Cupriavidus necator], encoded by phbA (H16_A1438)
   enzyme: acetyl-CoA C-acetyltransferase [Cupriavidus necator], encoded by bktB (H16_A1445)
   enzyme: acetoacetyl-CoA β-ketothiolase [Metallosphaera sedula], encoded by Msed_0656 (A4YEH9)
   enzyme: acetoacetyl-CoA thiolase, gene not recorded
   enzyme: acetyl-CoA acetyltransferase [Escherichia coli], encoded by atoB (b2224); inhibited by acetoacetyl-CoA; located in cytosol
   enzyme: acetyl-CoA acetyltransferase [Cereibacter sphaeroides], encoded by phaA (Q3IZW1)
   enzyme: acetyl-CoA acetyltransferase [Homo sapiens], encoded by ACAT2 (Q9BWD1)
   enzyme: acetyl-CoA acetyltransferase [Clostridium acetobutylicum], encoded by thl (CA_C2873); inhibited by iodoacetamide, 5,5'-dithio-bis-2-nitrobenzoate, coenzyme A (competitive), ATP, butanoyl-CoA; located in cytosol
   enzyme: acetyl-CoA C-acetyltransferase [Methylibium petroleiphilum PM1], encoded by Mpe_A3367 (A2SL81)
   enzyme: acetyl-CoA acetyltransferase [Saccharomyces cerevisiae], encoded by ERG10 (YPL028W); located in cytoplasm
   enzyme: acetyl-CoA acetyltransferase [Arabidopsis thaliana], encoded by AACT2, AACT1
   enzyme: acetyl-CoA acetyltransferase [Methanothermococcus thermolithotrophicus], encoded by mvaE (A0A384E138)
2. acetoacetyl-CoA + NADPH + H+ => (3R)-3-hydroxybutanoyl-CoA + NADP+ (EC 1.1.1.36)
   enzyme: acetoacetyl-CoA reductase [Zoogloea ramigera], encoded by phbB (P23238)
   enzyme: acetoacetyl-CoA reductase [Cupriavidus necator], encoded by phbB (D3UAK7)
   enzyme: 3-hydroxybutyryl-CoA dehydrogenase, gene not recorded (protein 3-hydroxybutyryl-CoA dehydrogenase subunit); inhibited by p-chloromercuribenzoate
   enzyme: acetoacetyl-CoA reductase [Cereibacter sphaeroides], encoded by phaB (Q3IZW0)
3. (3R)-3-hydroxybutanoyl-CoA + poly-[(R)-3-hydroxybutanoate] => poly-[(R)-3-hydroxybutanoate] + coenzyme A (EC 2.3.1.304)
   enzyme: poly-β-hydroxybutyrate polymerase [Cupriavidus necator], encoded by phbC (H16_A1437)
   enzyme: poly-3-hydroxybutyrate synthase [Escherichia coli], encoded by ydcS (b1440); located in periplasm (sensu Gram-negative Bacteria)

Genes (19): PS417_10515, ACAT1, mvaE, thlA1, phbA, bktB, Msed_0656, atoB, phaA, ACAT2, thl, Mpe_A3367, ERG10, AACT2, AACT1, phbB, phaB, phbC, ydcS

This is the pathway polyhydroxybutanoate biosynthesis

Identifier: PWY1-3
Synonyms: PHB biosynthesis; polyhydroxybutyrate biosynthesis
Pathway class: Storage Compound Biosynthesis
Expected taxonomic range: Archaea; Bacteria
Key reactions: poly-beta-hydroxybutyrate polymerase
References: PMID 16175209, 16614903, 4594739, 19275166, 19648370, 11457823, 19270094, 11170423, 16511073, 16004452, 10099235, 18706425, 2670936, 11425728, 17263145, 15793618, 19925642, 17116969, 16440119

Summary:
General Background

Polyhydroxyalkanoates (PHAs) are a class of bacterial storage compounds that accumulate inside cells in the form of inclusion bodies (granules) when carbon sources are oversupply. PHAs may accumulate to levels of up to 90% of cellular dry weight and can provide the bacterium with a source of carbon and energy during periods of nutritional deprivation. These polyesters are of industrial interest due to their biodegradability to water-soluble products, and their ability to be synthesized from renewable resources (in [PMID 18706425] and in [PMID 11457823] and reviewed in [PMID 19270094]). There is evidence that archaea may also synthesize PHAs (in [PMID 19648370]).

PHAs are generally classified as short-chain-length (monomers contain 3-5 carbon atoms) (this pathway) or medium-chain-length (monomers contain 6-14 carbon atoms) (see pathway polyhydroxydecanoate biosynthesis) (in [PMID 11425728, 19925642]). The chain length may vary depending on organism and culture conditions. Many 3-hydroxyacids have been identified as constituents of PHA polymers and the theoretical number of copolymers is high. poly-3-hydroxybutanoate (PHB) is the most abundant storage compound in bacteria. PHB and its copolymer with 3-hydroxyvalerate have been commercialized. Considerable progress has also been made in elucidating the molecular architecture of intracellular PHA granules and identifying them as complex subcellular organelles (in [PMID 16511073] and reviewed in [PMID 19270094]).

PHA polymerases (synthases) are the key enzymes of PHA biosynthesis. They catalyze the stereoselective, covalent linkage of a (3R)-3-hydroxyacyl-CoA thioesters in a transesterification reaction with concomitant release of coenzyme A (in [PMID 19925642]). All PHA polymerases share a conserved active site L-cysteine residue to which the growing polymer is attached. The mechanism of PHA polymerase initiation, elongation and termination of the polymer has not yet been elucidated and no structural data are available. However, evidence suggests that these enzymes may dimerize when substrate is provided, with one subunit attached to the growing polymer chain and the other binding a new substrate molecule (reviewed in [PMID 19275166, 19270094] and in detail in [PMID 17263145]).

Enzymes that degrade PHAs can be of two types, those that are secreted and act extracellularly, or those that act intracellularly. They may be specific for either short-chain-length PHAs (EC 3.1.1.75) or medium-chain-length PHAs (EC 3.1.1.76) and catalyze their hydrolysis to monomeric, or oligomeric hydroxyalkanoates (see poly(3-hydroxybutyrate) depolymerase, extracellular poly(3-hydroxyoctanoate) depolymerase and intracellular poly(3-hydroxyoctanoate) depolymerase). Intracellular enzymes degrade PHAs for direct utilization, while extracellularly secreted enzymes may act on PHAs that are released from dead bacterial cells (in [PMID 16511073] and in [PMID 18706425]).

About This Pathway

poly-3-hydroxybutanoate (PHB), a homopolymer of (R)-3-hydroxybutanoate, is a storage material produced by a variety of bacteria in response to environmental stress. The presence of PHB in bacteria was first recognized by Lemoigne in 1926 [Lemoigne26], and has since been identified in bacteria from diverse phylogenetic groups, including proteobacteria, actinobacteria, firmicutes and cyanobacteria [PMID 4594739, 16175209, 16004452, 15793618, 17116969, 16614903, 16440119]. The level of accumulation and the molecular weight of the PHB produced vary among bacterial species [PMID 2670936].

The PHB biosynthetic pathway includes only three enzymes. acetyl-CoA acetyltransferase catalyzes the reversible condensation of two acetyl-CoA molecules to acetoacetyl-CoA. Acetoacetyl-CoA is subsequently reduced to (R)-3-hydroxybutanoyl-CoA by acetoacetyl-CoA reductase, and PHB is then produced by the polymerization of (R)-3-hydroxybutanoyl-CoA via the action of poly-β-hydroxybutyrate polymerase. It is believed that the synthase enzyme remains covalently linked to the polymer chain during chain growth [PMID 10099235].
